Data on one enzyme class from the literature (BRENDA)
Reaction: S-adenosyl-L-methionine + a 7-hydroxyisoflavone = S-adenosyl-L-homocysteine + a 7-methoxyisoflavone

Natural substrates and products:
- S-adenosyl-L-methionine + 7,4'-dihydroxyisoflavone -> S-adenosyl-L-homocysteine + 4'-hydroxy-7-methoxyisoflavone (i.e. daidzein, about 20% of the activity with 6,7,4'-trihydroxyisoflavone (i.e. glycitein). Key enzyme in the biosynthesis of the phytoalexin medicarpin in Medicago sativa; product: i.e. formononetin); Medicago sativa [He 1996]
- S-adenosyl-L-methionine + 7,4'-dihydroxyisoflavone -> S-adenosyl-L-homocysteine + 4'-hydroxy-7-methoxyisoflavone (i.e. daidzein. 4'-O-Methylation of an isoflavonoid intermediate is a key reaction in the biosynthesis of the phytoalexin medicarpin in legumes. However, isoflavone O-methyltransferase from alfalfa converts the isoflavone daidzein to 7-O-methyldaidzein (isoformononetin) in vitro as well as in vivo in unchallenged leaves of transgenic alfalfa ectopically expressing IOMT. In contrast, elicitation of IOMT-overexpressing plants with CuC2 or infecting these plants with Phoma medicaginis leads to greater accumulation of formononetin (4'-O-methyl daidzein) and medicarpin in the leaves than does elicitation or infection of control plants, and no isoformononetin is detected; product: i.e. formononetin); Medicago sativa, Medicago sativa cv Regen SY [He 2000]
- S-adenosyl-L-methionine + 7,4'-dihydroxyisoflavone -> S-adenosyl-L-homocysteine + 4'-hydroxy-7-methoxyisoflavone (i.e. daidzein. The operationally soluble IOMT localizes to endomembranes after elicitation of the isoflavonoid pathway. IOMT colocalizes with the endoplasmic reticulumassociated isoflavone synthase cytochrome P450 to ensure rapid B-ring methylation of the unstable 2,7,4'-trihydroxyisoflavanone product of isoflavone synthase, thereby preventing its dehydration to daidzein and subsequent A-ring methylation by free IOMT. In this way, metabolic channeling at the entry point into isoflavonoid phytoalexin biosynthesis protects an unstable intermediate from an unproductive metabolic conversion; product: i.e. formononetin); Medicago sativa, Medicago sativa cv Regen SY [Liu 2001]
- S-adenosyl-L-methionine + 7,4'-dihydroxyisoflavone -> S-adenosyl-L-homocysteine + 4'-hydroxy-7-methoxyisoflavone (i.e. daidzein; product: i.e. isoformononetin); Medicago sativa [He 1998]

Substrates and products:
- IOMT II does not catalyse the methylation of apigenin, kaempferol, flavonoids mono-hydroxylated in the 2,3,4,5, or 7 positions, flavanones such as naringenin or coumestans such as coumestrol; Medicago sativa [Dalkin 1990]
- no activity with 6,7-dihydroxy-4'-methoxyisoflavone; Medicago truncatula [Deavours 2006]
- no activity with apigenin (a flavone), naringenine (a falvanone); Medicago sativa [He 1996]
- S-adenosyl-L-methionine + 5,7,4'-trihydroxyisoflavone -> S-adenosyl-L-homocysteine + 5,4'-dihydroxy-7-methoxyisoflavone (i.e. genistein, about 7% of the activity with 6,7,4'-trihydroxyisoflavone (i.e. glycitein)); Medicago sativa [He 1996]
- S-adenosyl-L-methionine + 5,7,4'-trihydroxyisoflavone -> S-adenosyl-L-homocysteine + 5,4'-dihydroxy-7-methoxyisoflavone (i.e. genistein. 12.9% of the activity with 7,4'-dihydroxyisoflavone (i.e. daidzein)); Medicago sativa [He 1998]
- S-adenosyl-L-methionine + 5,7,4'-trihydroxyisoflavone -> S-adenosyl-L-homocysteine + 5,4'-dihydroxy-7-methoxyisoflavone (i.e. genistein. 49% of the activity with 7,4'-dihydroxy-6-methoxyisoflavone (i.e. glycitein)); Medicago truncatula [Deavours 2006]
- S-adenosyl-L-methionine + 5,7,4'-trihydroxyisoflavone -> S-adenosyl-L-homocysteine + 5,4'-dihydroxy-7-methoxyisoflavone (i.e. genistein. 50% of the activity with 7,4'-dihydroxyisoflavone (i.e. daidzein)); Medicago sativa [Dalkin 1990]
- S-adenosyl-L-methionine + 5,7,4'-trihydroxyisoflavone -> S-adenosyl-L-homocysteine + 5,4'-dihydroxy-7-methoxyisoflavone (i.e. genistein. 61% of the activity with 7,4'-dihydroxyisoflavone (i.e. daidzein)); Medicago truncatula [Deavours 2006]
- S-adenosyl-L-methionine + 6,7,4'-trihydroxyisoflavone -> S-adenosyl-L-homocysteine + 6,4'-dihydroxy-7-methoxyisoflavone ((i.e. glycitein)); Medicago sativa [He 1996]
- S-adenosyl-L-methionine + 6,7,4'-trihydroxyisoflavone -> S-adenosyl-L-homocysteine + 6,4'-dihydroxy-7-methoxyisoflavone (136% of the activity with 7,4'-dihydroxyisoflavone (i.e. daidzein)); Medicago sativa [He 1998]
- S-adenosyl-L-methionine + 6,7,4'-trihydroxyisoflavone -> S-adenosyl-L-homocysteine + 6,4'-dihydroxy-7-methoxyisoflavone (35% of the activity with 7,4'-dihydroxyisoflavone (i.e. daidzein)); Medicago truncatula [Deavours 2006]
- S-adenosyl-L-methionine + 6,7,4'-trihydroxyisoflavone -> S-adenosyl-L-homocysteine + 6,4'-dihydroxy-7-methoxyisoflavone (44% of the activity with 7,4'-dihydroxy-6-methoxyisoflavone (i.e. glycitein)); Medicago truncatula [Deavours 2006]
- S-adenosyl-L-methionine + 6,7,4'-trihydroxyisoflavone -> S-adenosyl-L-homocysteine + 6,4'-dihydroxy-7-methoxyisoflavone (i.e. glycitein. 178% of the activity with 7,4'-dihydroxyisoflavone (i.e. daidzein)); Medicago sativa [Dalkin 1990]
- S-adenosyl-L-methionine + 6,7,4'-trihydroxyisoflavone -> S-adenosyl-L-homocysteine + 6,4'-dihydroxy-7-methoxyisoflavone (preferred substrate); Medicago truncatula [Deavours 2006]
- S-adenosyl-L-methionine + 7,2'-dihydroxy-4'-methoxyisoflavone -> S-adenosyl-L-homocysteine + 2-hydroxy-7,4'-dimethoxyisoflavone (i.e. 2'-hydroxyformononetin. 55% of the activity with 7,4'-dihydroxyisoflavone (i.e. daidzein)); Medicago sativa [Dalkin 1990]
- S-adenosyl-L-methionine + 7,3',4'-trihydroxyisoflavone -> S-adenosyl-L-homocysteine + 3',4'-dihydroxy-7-methoxyisoflavone (41% of the activity with 7,4'-dihydroxy-6-methoxyisoflavone (i.e. glycitein)); Medicago truncatula [Deavours 2006]
- S-adenosyl-L-methionine + 7,3',4'-trihydroxyisoflavone -> S-adenosyl-L-homocysteine + 3',4'-dihydroxy-7-methoxyisoflavone (43% of the activity with 7,4'-dihydroxyisoflavone (i.e. daidzein)); Medicago truncatula [Deavours 2006]
- S-adenosyl-L-methionine + 7,4'-dihydroxy-6-methoxyisoflavone -> S-adenosyl-L-homocysteine + 4'-hydroxy-6,7-dimethoxyisoflavone (i.e. glycitein, 39% of the activity with 7,4'-dihydroxyisoflavone (i.e. daidzein)); Medicago truncatula [Deavours 2006]
- S-adenosyl-L-methionine + 7,4'-dihydroxy-6-methoxyisoflavone -> S-adenosyl-L-homocysteine + 4'-hydroxy-6,7-dimethoxyisoflavone (i.e. glycitein, 52% the activity with 6,7,4'-trihydroxyisoflavone (i.e. daidzein)); Medicago truncatula [Deavours 2006]
- S-adenosyl-L-methionine + 7,4'-dihydroxy-6-methoxyisoflavone -> S-adenosyl-L-homocysteine + 4'-hydroxy-6,7-dimethoxyisoflavone (i.e. glycitein, preferred substrate); Medicago truncatula [Deavours 2006]
- S-adenosyl-L-methionine + 7,4'-dihydroxyisoflavanone -> S-adenosyl-L-homocysteine + 4'-hydroxy-7-methoxyisoflavanone (i.e. dihydrodaidzein. 15.6% of the activity with 7,4'-dihydroxy-6-methoxyisoflavone (i.e. glycitein)); Medicago truncatula [Deavours 2006]
- S-adenosyl-L-methionine + 7,4'-dihydroxyisoflavanone -> S-adenosyl-L-homocysteine + 4'-hydroxy-7-methoxyisoflavanone (i.e. dihydrodaidzein. 70% of the activity with 7,4'-dihydroxy-6-methoxyisoflavone (i.e. glycitein)); Medicago truncatula [Deavours 2006]
- S-adenosyl-L-methionine + 7,4'-dihydroxyisoflavone -> S-adenosyl-L-homocysteine + 4'-hydroxy-7-methoxyisoflavone (i.e. daidzein, about 20% of the activity with 6,7,4'-trihydroxyisoflavone (i.e. glycitein); product: i.e. formononetin); Medicago sativa [He 1996]
- S-adenosyl-L-methionine + 7,4'-dihydroxyisoflavone -> S-adenosyl-L-homocysteine + 4'-hydroxy-7-methoxyisoflavone (i.e. daidzein. 21% of the activity with 7,4'-dihydroxy-6-methoxyisoflavone (i.e. glycitein); product: i.e. formononetin); Medicago truncatula [Deavours 2006]
- S-adenosyl-L-methionine + 7,4'-dihydroxyisoflavone -> S-adenosyl-L-homocysteine + 4'-hydroxy-7-methoxyisoflavone (i.e. daidzein. Preferred substrate); Medicago truncatula [Deavours 2006]
- S-adenosyl-L-methionine + 7,4'-dihydroxyisoflavone -> S-adenosyl-L-homocysteine + 4'-hydroxy-7-methoxyisoflavone (i.e. daidzein. The activity of alfalfa IOMT as an elicitor-inducible, operationally soluble enzyme with 7-position specificity for daidzein in vitro; product: i.e. formononetin); Medicago sativa, Medicago sativa cv Regen SY [Liu 2001]
- S-adenosyl-L-methionine + 7,4'-dihydroxyisoflavone -> S-adenosyl-L-homocysteine + 4'-hydroxy-7-methoxyisoflavone (i.e. daidzein; product: i.e. formononetin); Medicago sativa, Medicago sativa cv Regen SY [He 2000]
- S-adenosyl-L-methionine + 7,4'-dihydroxyisoflavone -> S-adenosyl-L-homocysteine + 4'-hydroxy-7-methoxyisoflavone (i.e. daidzein; product: i.e. isoformononetin); Medicago sativa [Dalkin 1990]

Metals and ions:
- enzyme activity was not affected by inclusion of 5 mM Mn2+, Mg2+, or EDTA in the assay mixture; Medicago sativa [Dalkin 1990]

Activators (+):
- dithioerythritol (10-20 mM, up to 39% inhibition); Medicago sativa [Dalkin 1990]
- dithiothreitol (10-20 mM, up to 39% inhibition); Medicago sativa [Dalkin 1990]

Specific activity:
- 50 µmol/min/mg (pH 8.5, 30°C); Medicago sativa [He 1996]

Expression:
- up-regulated (treatment of alfalfa cell suspension cultures with elicitor preparations from Saccharomyces cerevisiae or from cell walls of Colletotrichum lindemuthianum results in a ca 200fold induction of isoflavone 0-methyltransferase activity); Medicago sativa [Dalkin 1990]

Localisation:
- endoplasmic reticulum (IOMT colocalizes with the endoplasmic reticulumassociated isoflavone synthase cytochrome P450); Medicago sativa [Liu 2001]

Source tissue:
- callus; Medicago sativa [He 1996, He 1998]
- cell suspension culture; Medicago sativa [Dalkin 1990, He 1996, He 1998, Liu 2001]

Variants:
- up (IOMT transcripts are rapidly induced following elicitation, prior to the increase in IOMT activity); Medicago sativa [He 1998]

Subunits:
- x * 39603, calculated from sequence; Medicago sativa [He 1998]
- x * 41000, SDS-PAGE; Medicago sativa [He 1998]
- homodimer; Medicago sativa [Zubieta 2001]
- monomer (1 * 41000, SDS-PAGE); Medicago sativa [Dalkin 1990]

Molecular weight:
- 39603 Da (x * 39603, calculated from sequence); Medicago sativa [He 1998]
- 41000 Da (1 * 41000, SDS-PAGE); Medicago sativa [Dalkin 1990]
- 41000 Da (x * 41000, SDS-PAGE); Medicago sativa [He 1998]

pH optimum:
- 7.5 (assay at); Medicago sativa [Liu 2001]
- 8.5 (Tris buffer); Medicago sativa [Dalkin 1990]
- 8.5 (glycine-NaOH buffer); Medicago sativa [He 1996]
- 8.7 (glycine-NaOH buffer); Medicago sativa [Dalkin 1990]

Temperature optimum:
- 30 °C (assay at); Medicago sativa [He 1996, Liu 2001]

pI:
- 4.3 (IOMT IIB, chromatography); Medicago sativa [Dalkin 1990]
- 4.9 (IOMT IIA, chromatography); Medicago sativa [Dalkin 1990]

Stability:
- stabilized in the presence of EDTA and thiol-containing reagents; Medicago sativa [Dalkin 1990]

Crystal structure:
- hanging drop vapor diffusion method. Crystal structure of IOMT in complex with the products S-adenosyl-L-homocysteine and isoformononetin (4'-hydroxy-7-methoxyisoflavone) refined to 1.4 A; Medicago sativa [Zubieta 2001]

Cloning:
- expression in Escherichia coli; Medicago sativa [He 1998, Zubieta 2001]

Enzyme: EC 2.1.1.150: isoflavone 7-O-methyltransferase.
Class: Transferases > Transferring one-carbon groups > Methyltransferases
Synonyms: 7-IOMT, 8-IOMT, HI4'OMT, IOMT, IOMT II, IOMT8, isoflavone methyltransferase, isoflavone O-methyltransferase, methyltransferase, 4'-hydroxyisoflavone, MtIOMT1, MtIOMT2, MtIOMT3
KEGG pathways: Biosynthesis of secondary metabolites; Isoflavonoid biosynthesis
MetaCyc pathways: isoflavonoid biosynthesis I; isoflavonoid biosynthesis II
Protein:
- Medicago sativa, Medicago sativa cv Regen SY [Dalkin 1990, He 2000]
- IOMT8 (O24529); Medicago sativa, Medicago sativa cv Regen SY [He 1996, He 1998, Liu 2001, Zubieta 2001]
- Q06YR3, Q06YR4; Medicago truncatula [Deavours 2006]
Names used:
- 7-IOMT; Medicago sativa [He 1998]
- 8-IOMT; Medicago sativa [He 1996]
- IOMT II; Medicago sativa [Dalkin 1990]
- IOMT8; Medicago sativa [He 1998, Liu 2001]
- isoflavone O-methyltransferase; Medicago sativa [He 1996]
- MtIOMT1; Medicago truncatula [Deavours 2006]
- MtIOMT2; Medicago truncatula [Deavours 2006]
- MtIOMT3; Medicago truncatula [Deavours 2006]

References:
[Dalkin 1990] Dalkin, K.; Edwards, R.; Edington, B.; Dixon, R.A. Stress responses in alfalfa (Medicago sativa L.). I. Induction of phenylpropanoid biosynthesis and hydrolytic enzymes in elicitor-treated cell suspension cultures (1990), Plant Physiol., 92, 440-446.
[He 2000] He, X.Z.; Dixon, R.A. Genetic manipulation of isoflavone 7-O-methyltransferase enhances biosynthesis of 4'-O-methylated isoflavonoid phytoalexins and disease resistance in alfalfa (2000), Plant Cell, 12, 1689-1702.
[He 1996] He, X.Z.; Dixon, R.A. Affinity chromatography, substrate/product specificity, and amino acid sequence analysis of an isoflavone O-methyltransferase from alfalfa (Medicago sativa L.) (1996), Arch. Biochem. Biophys., 336, 121-129.
[He 1998] He, X.Z.; Reddy, J.T.; Dixon, R.A. Stress responses in alfalfa (Medicago sativa L). XXII. cDNA cloning and characterization of an elicitor-inducible isoflavone 7-O-methyltransferase (1998), Plant Mol. Biol., 36, 43-54.
[Liu 2001] Liu, C.J.; Dixon, R.A. Elicitor-induced association of isoflavone O-methyltransferase with endomembranes prevents the formation and 7-O-methylation of daidzein during isoflavonoid phytoalexin biosynthesis (2001), Plant Cell, 13, 2643-2658.
[Zubieta 2001] Zubieta, C.; He, X.Z.; Dixon, R.A.; Noel, J.P. Structures of two natural product methyltransferases reveal the basis for substrate specificity in plant O-methyltransferases (2001), Nat. Struct. Biol., 8, 271-279.
[Deavours 2006] Deavours, B.E.; Liu, C.J.; Naoumkina, M.A.; Tang, Y.; Farag, M.A.; Sumner, L.W.; Noel, J.P.; Dixon, R.A. Functional analysis of members of the isoflavone and isoflavanone O-methyltransferase enzyme families from the model legume Medicago truncatula (2006), Plant Mol. Biol., 62, 715-733.